nonylphenol
Drosophila melanogaster, Comparative Toxicogenomics Database, MeSH C025256

Nonylphenol results in decreased expression of mRNA:
- Hsp22 (PMID 36603486)
